Reaction: 11-deoxycorticosterone,reduced-adrenal-ferredoxin:oxygen oxidoreductase (11beta,18-hydroxylating)
KEGG reaction R08949

[Equation]
11-Deoxycorticosterone + 3 Reduced adrenal ferredoxin + 3 Oxygen <=> Aldosterone + 3 Oxidized adrenal ferredoxin + 4 H2O

[Compounds]
H2O (C00001, H2O)
Oxygen (C00007, O2)
Reduced adrenal ferredoxin (C00662)
Oxidized adrenal ferredoxin (C00667)
Aldosterone (C01780, C21H28O5)
11-Deoxycorticosterone (C03205, C21H30O3)

[Substrate-product pairs]
Aldosterone / 11-Deoxycorticosterone (RC02388)

[Enzymes]
1.99.1.8 Deleted entry (EC 1.14.15.4)

[Orthologs]
steroid 11beta-monooxygenase (CYP11B1, K00497): human CYP11B1

[Comment]
three-step reaction (see R03851+R03262+R03263)
